Eugenol
Homo, Comparative Toxicogenomics Database, MeSH D005054

Eugenol results in increased expression of protein:
- CD86, ICAM1 (PMID 21628959)

Eugenol results in increased phosphorylation of protein:
- MAP3K5 (PMID 21628959)

Interactions in context:
- Acetylcysteine inhibits the reaction [Eugenol results in increased expression of CD86 protein] (PMID 21628959)
- Acetylcysteine inhibits the reaction [Eugenol results in increased expression of ICAM1 protein] (PMID 21628959)
